Organism: Nocardia farcinica (strain IFM 10152)

Sub-pathway: L-leucine from 3-methyl-2-oxobutanoate
Step 1 of 4: 2-isopropylmalate synthase, gene leuA (NFA_30390), UniProt Q5YVA5, EC 2.3.3.13
  3-methyl-2-oxobutanoate + acetyl-CoA + H2O = (2S)-2-isopropylmalate + CoA + H(+) [RHEA:21524]
  Cofactors: Mg(2+)
  Location: Cytoplasm
  Evidence for the pathway: by sequence model
Step 2 of 4: 3-isopropylmalate dehydratase large subunit, gene leuC (NFA_42120), UniProt Q5YRY0, EC 4.2.1.33
  (2R,3S)-3-isopropylmalate = (2S)-2-isopropylmalate [RHEA:32287]
  Cofactors: [4Fe-4S] cluster
  Function: Catalyzes the isomerization between 2-isopropylmalate and 3-isopropylmalate, via the formation of 2-isopropylmaleate.
  Evidence for the pathway: by sequence model
Step 2 of 4: 3-isopropylmalate dehydratase small subunit, gene leuD (NFA_42110), UniProt Q5YRY1, EC 4.2.1.33
  (2R,3S)-3-isopropylmalate = (2S)-2-isopropylmalate [RHEA:32287]
  Function: Catalyzes the isomerization between 2-isopropylmalate and 3-isopropylmalate, via the formation of 2-isopropylmaleate.
  Evidence for the pathway: by sequence model
Step 3 of 4: 3-isopropylmalate dehydrogenase, gene leuB (NFA_42200), UniProt Q5YRX2, EC 1.1.1.85
  (2R,3S)-3-isopropylmalate + NAD(+) = 4-methyl-2-oxopentanoate + CO2 + NADH [RHEA:32271]
  Cofactors: Mg(2+), Mn(2+)
  Location: Cytoplasm
  Function: Catalyzes the oxidation of 3-carboxy-2-hydroxy-4-methylpentanoate (3-isopropylmalate) to 3-carboxy-4-methyl-2-oxopentanoate. The product decarboxylates to 4-methyl-2 oxopentanoate.
  Evidence for the pathway: by sequence model

Pathway: L-leucine biosynthesis (amino-acid biosynthesis) in Nocardia farcinica (strain IFM 10152).
